MNXR184650: reaction in the MetaNetX namespace

Reaction: NAD(P) + cis-trans-nepetalactol = NAD(P)H + (6E)-8-oxogeranial
Not balanced or not checked.
EC numbers: 1.3.1.99 (Transferred entry: 1.3.1.122)

The same reaction in each source database:
- ModelSEED rxn42507: H+ + 8-Oxogeranial + NADH-P-OR-NOP = NAD-P-OR-NOP + (+)-cis,trans-nepetalactol
